Kcnj8, Abcc9 mouse PMID:19166858
GO-CAM causal activity model. Organism: Mus musculus.
Gene products: Abcc9, Kcnj8

Activities:
1. activity of Kcnj8 [PMID 19166858]
   is causally upstream of or within response to xenobiotic stimulus [PMID 19166858]
2. activity of Abcc9 [PMID 19166858]
   is causally upstream of or within response to xenobiotic stimulus [PMID 19166858]
3. activity of Kcnj8 [PMID 19166858]
   is causally upstream of or within fibroblast proliferation [PMID 19166858]
4. activity of Abcc9 [PMID 19166858]
   is causally upstream of or within fibroblast proliferation [PMID 19166858]
5. activity of Kcnj8 [PMID 19166858]
   is causally upstream of or within cytokine production [PMID 19166858]
6. activity of Abcc9 [PMID 19166858]
   is causally upstream of or within cytokine production [PMID 19166858]